MNXR162744: Transport of Sphingomyelin (D18:1/18:0), Active

Reaction: H(+) (MNXM1) [side 1] + ADP (MNXM40333) [side 1] + Sm (D18:1/18:0), Sphingomyelin (MNXM744893) [side 2] + phosphate (MNXM9) [side 1] = ATP (MNXM3) [side 1] + Sm (D18:1/18:0), Sphingomyelin (MNXM744893) [side 1] + H2O (WATER) [side 1]
Mass and charge balanced. Transport between compartments.

The same reaction in each source database:
- BiGG SPHMYLN18118_hs_ATPt (Transport of Sphingomyelin (D18:1/18:0), Active): ADP C10H12N5O10P2 [cytosol] + H+ [cytosol] + Phosphate [cytosol] + Sm (D18:1/18:0), Sphingomyelin [extracellular] = ATP C10H12N5O13P3 [cytosol] + H2O H2O [cytosol] + Sm (D18:1/18:0), Sphingomyelin [cytosol]
